Regulon: Phr regulon
Species: Archaeoglobus fulgidus DSM 4304
Database: RegPrecise 3
Biological process: Heat shock response
Regulator family: ArsR
Regulator locus tag: AF1298
Regulog: Phr - Archaeoglobales
Regulator type: Transcription factor
Regulation mode: repressor
Size: 4 genes in 2 operons
Method: comparative genomics reconstruction; positions are relative to the first gene's start codon

Regulated operons:
Operon phr-vat-hsp20-1
  Site: AAACCTAACATAAAGTTAGTAAC at -34 (score 6.3)
  phr (AF1298): Heat shock response regulator Phr, ArsR family
  vat (AF1297): ATPase, AAA+ family
  hsp20-1 (AF1296): Small heat shock protein 20
Operon hsp20-2
  Site: CTACCTAACATAAAGTTAGGTTA at -56 (score 6)
  hsp20-2 (AF1971): Small heat shock protein 20
